cationic peptide transport system ATP-binding protein
KEGG ortholog K19229
Symbol: sapD

## Pathways
- Cationic antimicrobial peptide (CAMP) resistance (map01503)
- ABC transporters (map02010)

## Functional classification
- KEGG Orthology (KO) > Brite Hierarchies > Protein families: signaling and cellular processes > Transporters
- Transporters > ABC transporters, prokaryotic type > Peptide and nickel transporters > Cationic peptide transporter

## Genes in model organisms
- Escherichia coli K-12 MG1655: sapD

## Cross-references
- COG: COG0444
- TC: 3.A.1.5.5 3.A.1.5.42 3.A.1.5.44

## References
- Shelton CL et al. Sap transporter mediated import and subsequent degradation of antimicrobial peptides in Haemophilus. PLoS Pathog 7:e1002360 (2011) doi:10.1371/journal.ppat.1002360
- Harms C et al. Identification of the ABC protein SapD as the subunit that confers ATP dependence to the K+-uptake systems Trk(H) and Trk(G) from Escherichia coli K-12. Microbiology 147:2991-3003 (2001) doi:10.1099/00221287-147-11-2991
